RHEA:58720: (S)-nicotine + NADPH + O2 = trans-(S)-nicotine N(1')-oxide + NADP(+) + H2O

Left side:
- (S)-nicotine [(S)-nicotinium(1+)]: CHEBI:59806; formula C10H15N2, charge 1; SMILES C[NH+]1CCC[C@H]1c1cccnc1
- NADPH [NADPH(4−)]: CHEBI:57783; formula C21H26N7O17P3, charge -4; SMILES NC(=O)C1=CN([C@@H]2O[C@H](COP(=O)([O-])OP(=O)([O-])OC[C@H]3O[C@@H](n4cnc5c(N)ncnc54)[C@H](OP(=O)([O-])[O-])[C@@H]3O)[C@@H](O)[C@H]2O)C=CC1
- O2 [dioxygen]: CHEBI:15379; formula O2, charge 0; SMILES O=O
Right side:
- trans-(S)-nicotine N(1')-oxide [trans-(S)-nicotine N1'-oxide]: CHEBI:142660; formula C10H14N2O, charge 0; SMILES C[N@+]1([O-])CCC[C@H]1c1cccnc1
- NADP(+) [NADP(3−)]: CHEBI:58349; formula C21H25N7O17P3, charge -3; SMILES NC(=O)c1ccc[n+]([C@@H]2O[C@H](COP(=O)([O-])OP(=O)([O-])OC[C@H]3O[C@@H](n4cnc5c(N)ncnc54)[C@H](OP(=O)([O-])[O-])[C@@H]3O)[C@@H](O)[C@H]2O)c1
- H2O [water]: CHEBI:15377; formula H2O, charge 0; SMILES O
Reaction SMILES (left to right): [H][C@@]1(C2=CC=CN=C2)CCC[NH+]1C.NC(=O)C1=CN([C@@H]2O[C@H](COP(=O)([O-])OP(=O)([O-])OC[C@H]3O[C@@H](N4C=NC5=C4N=CN=C5N)[C@H](OP(=O)([O-])[O-])[C@@H]3O)[C@@H](O)[C@H]2O)C=CC1.O=O>>[H][C@@]1(C2=CN=CC=C2)CCC[N@+]1(C)[O-].NC(=O)C1=CC=C[N+]([C@@H]2O[C@H](COP(=O)([O-])OP(=O)([O-])OC[C@H]3O[C@@H](N4C=NC5=C4N=CN=C5N)[C@H](OP(=O)([O-])[O-])[C@@H]3O)[C@@H](O)[C@H]2O)=C1.[H]O[H]
Status: approved, chemically balanced.
Cross-references: MetaCyc RXN66-81

Enzymes curated in Swiss-Prot (9 proteins, 9 organisms):
- Homo sapiens (Human): FMO3, Flavin-containing monooxygenase 3 (P31513; physiological direction left-to-right; experimental; PMID:30381441)
- Bos taurus (Bovine): FMO3, Flavin-containing monooxygenase 3 (Q8HYJ9; physiological direction left-to-right; by similarity)
- Canis lupus familiaris (Dog) (Canis familiaris): FMO3, Flavin-containing monooxygenase 3 (Q95LA1; physiological direction left-to-right; by similarity)
- Cavia porcellus (Guinea pig): FMO3, Flavin-containing monooxygenase 3 (P49328; physiological direction left-to-right; by similarity)
- Macaca mulatta (Rhesus macaque): FMO3, Flavin-containing monooxygenase 3 (Q8SPQ7; physiological direction left-to-right; by similarity)
- Mus musculus (Mouse): Fmo3, Flavin-containing monooxygenase 3 (P97501; physiological direction left-to-right; by similarity)
- Oryctolagus cuniculus (Rabbit): FMO3, Flavin-containing monooxygenase 3 (P32417; physiological direction left-to-right; by similarity)
- Pan troglodytes (Chimpanzee): FMO3, Flavin-containing monooxygenase 3 (Q7YS44; physiological direction left-to-right; by similarity)
- Rattus norvegicus (Rat): Fmo3, Flavin-containing monooxygenase 3 (Q9EQ76; physiological direction left-to-right; by similarity)

Literature: PMID:8980786
